A KEGG ortholog group

Reactions catalysed:
D-Ornithine <=> Putrescine + CO2 (R12304)
D-Lysine <=> Cadaverine + CO2 (R12305)

Pathways:
Lysine degradation (map00310)
D-Amino acid metabolism (map00470)
Metabolic pathways (map01100)

Functional classification:
Enzymes > 4. Lyases > 4.1  Carbon-carbon lyases > 4.1.1  Carboxy-lyases > 4.1.1.116  this ortholog

The ortholog described above: D-ornithine/D-lysine decarboxylase
KEGG ortholog K23385
Symbol: dokD
EC: 4.1.1.116

Cross-references:
COG: COG0019

References:
Phillips RS et al. STM2360 encodes a d-ornithine/d-lysine decarboxylase in Salmonella enterica serovar typhimurium. Arch Biochem Biophys 634:83-87 (2017) doi:10.1016/j.abb.2017.09.010
